IRAK1BP1 (Homo sapiens): relations recorded in Comparative Toxicogenomics Database
Gene-to-gene relations here were derived automatically, often by joining two papers through a shared chemical. They need not mean that one gene acts on the other.

IRAK1BP1 has its expression controlled by NOG [PMID 27188386]; PPARA [PMID 19710929]; TGFB1 [PMID 30165855].
IRAK1BP1 is affected by (-)-epigallocatechin 3-gallate [PMID 22079256]; 17beta-estradiol [PMID 30165855]; CGP 52608 [PMID 28238834]; N(alpha)-methyl-L-tryptophan [PMID 31054353]; Zinc deficiency [PMID 18593933]; acrylamide [PMID 32763439]; all-trans-retinoic acid [PMID 33167477]; aristolochic acid A [PMID 33212167]; azathioprine [PMID 22623647]; benzo[a]pyrene [PMID 19770486, 20106945, 21632981, 22228805]; bisphenol A [PMID 32156529, 32387340]; chromium(6+) [PMID 30690063]; dorsomorphin [PMID 27188386]; doxorubicin [PMID 29803840]; lead(0) [PMID 28903495]; methyl methanesulfonate [PMID 23649840]; o-anisidine [PMID 28089782]; phenylmercury acetate [PMID 26272509, 27188386]; pirinixic acid [PMID 19710929]; potassium chromate [PMID 22079256, 22714537]; quercetin [PMID 21632981]; quinolin-8-ol [PMID 21632981]; resorcinol [PMID 22623647]; sodium arsenite [PMID 28589171]; sunitinib [PMID 31533062].
IRAK1BP1 is affected by trichostatin A [PMID 26272509, 27188386].
IRAK1BP1 is in a complex with RORA.